ModelSEED model template for Gram-negative bacteria, version 7. Each reaction is followed by the functional roles that bring it into a model.

NADPH + O2 + H+ + Cholesterol => H2O + NADP + 7alpha-Hydroxycholesterol (rxn01067; conditional)
NAD + 7alpha-Hydroxycholesterol <=> NADH + H+ + 7alpha-Hydroxycholest-4-en-3-one (rxn02972; conditional)
NADPH + O2 + H+ + 7alpha-Hydroxycholest-4-en-3-one => H2O + NADP + 7alpha,12alpha-Dihydroxycholest-4-en-3-one (rxn03297; conditional)
NADP + 7alpha,12alpha-Dihydroxy-5beta-cholestan-3-one <=> NADPH + H+ + 7alpha,12alpha-Dihydroxycholest-4-en-3-one (rxn03294; conditional)
H2O + Glycochenodeoxycholate <=> Glycine + Chenodiol (rxn02795; conditional)
ATP + CoA + Chenodiol => PPi + AMP + Chenodeoxycholoyl-CoA (rxn02794; conditional)
Propionyl-CoA + Chenodeoxycholoyl-CoA => CoA + 3alpha,7alpha-Dihydroxy-5beta-24-oxocholestanoyl-CoA (rxn14138; conditional)
NAD + 3alpha,7alpha,24-Trihydroxy-5beta-cholestanoyl-CoA <=> NADH + H+ + 3alpha,7alpha-Dihydroxy-5beta-24-oxocholestanoyl-CoA (rxn03287; conditional)
H2O + Taurochenodeoxycholate <=> Taurine + Chenodiol (rxn02796; conditional)
Taurine + Choloyl-CoA => CoA + 2 H+ + Taurocholate (rxn02640; conditional)
H2O + Taurocholate <=> Taurine + Cholate (rxn02015; conditional)
ATP + CoA + Cholate => PPi + AMP + Choloyl-CoA (rxn02014; conditional)
Glycine + Choloyl-CoA => CoA + 2 H+ + Glycocholate (rxn02638; conditional)
H2O + Glycocholate <=> Glycine + Cholate (rxn04068; conditional)
NADPH + O2 + H+ + 5beta-Cholestane-3alpha,7alpha-diol => H2O + NADP + 5beta-Cholestane-3alpha,7alpha,26-triol (rxn03283; conditional)
NADPH + O2 + H+ + 3alpha,7alpha,12alpha-Trihydroxycoprostane => H2O + NADP + 5beta-Cholestane-3alpha,7alpha,12alpha,26-tetrol (rxn03284; conditional)
H2O + 3alpha,7alpha-Dihydroxy-5beta-cholest-24-enoyl-CoA <=> 3alpha,7alpha,24-Trihydroxy-5beta-cholestanoyl-CoA (rxn03286; conditional)
NAD + 3alpha,7alpha,12alpha,24-Tetrahydroxy-5beta-cholestanoyl-CoA <=> NADH + H+ + 3alpha,7alpha,12alpha-Trihydroxy-5beta-24-oxocholestanoyl-CoA (rxn03289; conditional)
Propionyl-CoA + Choloyl-CoA => CoA + 3alpha,7alpha,12alpha-Trihydroxy-5beta-24-oxocholestanoyl-CoA (rxn02639; conditional)
3alpha,7alpha,12alpha,24-Tetrahydroxy-5beta-cholestanoyl-CoA <=> H2O + 3alpha,7alpha,12alpha-Trihydroxy-5beta-cholest-24-enoyl-CoA (rxn03290; conditional)
NAD + 5beta-Cholestane-3alpha,7alpha-diol <=> NADH + H+ + 7alpha-Hydroxy-5beta-cholestan-3-one (rxn03292; conditional)
NADP + 7alpha-Hydroxy-5beta-cholestan-3-one <=> NADPH + H+ + 7alpha-Hydroxycholest-4-en-3-one (rxn03291; conditional)
NADP + 5beta-Cholestane-3alpha,7alpha-diol <=> NADPH + H+ + 7alpha-Hydroxy-5beta-cholestan-3-one (rxn03293; conditional)
NAD + 3alpha,7alpha,12alpha-Trihydroxycoprostane <=> NADH + H+ + 7alpha,12alpha-Dihydroxy-5beta-cholestan-3-one (rxn03295; conditional)
NADP + 3alpha,7alpha,12alpha-Trihydroxycoprostane <=> NADPH + H+ + 7alpha,12alpha-Dihydroxy-5beta-cholestan-3-one (rxn03296; conditional)
NADPH + O2 + H+ + Cholesterol => H2O + NADP + Cerebrosterol (rxn04986; conditional)
NADPH + O2 + H+ + Cerebrosterol => H2O + NADP + (24S)-Cholest-5-ene-3beta,7alpha,24-triol (rxn04987; conditional)
NAD + (24S)-Cholest-5-ene-3beta,7alpha,24-triol <=> NADH + H+ + 7alpha,24-Dihydroxy-4-cholesten-3-one (rxn14319; conditional)
NADPH + O2 + H+ + 25-Hydroxycholesterol => H2O + NADP + 7alpha,25-Dihydroxycholesterol (rxn04988; conditional)
NAD + 7alpha,25-Dihydroxycholesterol <=> NADH + H+ + 7alpha,25-Dihydroxy-4-cholesten-3-one (rxn13980; conditional)
NADPH + O2 + H+ + Cholesterol => H2O + NADP + 26-Hydroxycholesterol (rxn14072; conditional)
NADPH + O2 + H+ + 26-Hydroxycholesterol => H2O + NADP + 7alpha,27-Dihydroxycholesterol (rxn03499; conditional)
NAD + 7alpha,27-Dihydroxycholesterol <=> NADH + H+ + 7alpha,26-Dihydroxy-4-cholesten-3-one (rxn14174; conditional)
2 NADPH + 2 O2 + 2 H+ + 7alpha,26-Dihydroxy-4-cholesten-3-one => 3 H2O + 2 NADP + 7alpha-Hydroxy-3-oxo-4-cholestenoate (rxn14236; conditional)
NAD + 3beta,7alpha-Dihydroxy-5-cholestenoate <=> NADH + H+ + 7alpha-Hydroxy-3-oxo-4-cholestenoate (rxn14049; conditional)
(25R)-3alpha,7alpha-Dihydroxy-5beta-cholestanoyl-CoA <=> (25S)-3alpha,7alpha-Dihydroxy-5beta-cholestanoyl-CoA (rxn14274; conditional)
H2O + Choloyl-CoA => CoA + 2 H+ + Cholate (rxn05049; conditional)
NADPH + O2 + H+ + 3beta-Hydroxy-5-cholestenoate => H2O + NADP + 3beta,7alpha-Dihydroxy-5-cholestenoate (rxn14303; conditional)
2 NADPH + 2 O2 + 2 H+ + 26-Hydroxycholesterol => 3 H2O + 2 NADP + 3beta-Hydroxy-5-cholestenoate (rxn14371; conditional)

The pathway above is Primary bile acid biosynthesis.